Reaction class: C1c-C5a:*-*:C1b+C6a+O1a-C1b+C6a+O5a
KEGG reaction class RC00031 (atom-type changes at the reaction centre, the different atoms and the matched atoms)

## Substrate-product pairs
- 3,5-Diiodo-4-hydroxyphenylpyruvate / 3-(3,5-Diiodo-4-hydroxyphenyl)lactate
- Hydroxypyruvate / D-Glycerate
- 3-Sulfopyruvate / (2R)-3-Sulfolactate
- 3-Sulfopyruvate / (S)-3-Sulfolactate
- 2-Oxoglutarate / (S)-2-Hydroxyglutarate
- 3-Sulfopyruvate / 3-Sulfolactate
- Imidazol-5-yl-pyruvate / (S)-3-(Imidazol-5-yl)lactate
- 2-Oxoglutarate / (R)-2-Hydroxyglutarate
- Mercaptopyruvate / 3-Mercaptolactate
- 2-Oxoglutarate / 2-Hydroxyglutarate
- 2-Oxooctadecanoic acid / (R)-2-Hydroxystearate
- 2-Oxoadipate / 2-Hydroxyadipate
- 3-(4-Hydroxyphenyl)pyruvate / (R)-3-(4-Hydroxyphenyl)lactate
- 3-(3,4-Dihydroxyphenyl)pyruvate / (R)-3-(3,4-Dihydroxyphenyl)lactate
- Oxaloacetate / (S)-Malate
- 2'-Deoxymugineic acid / 3''-Deamino-3''-oxonicotianamine
- 2-Oxooctadecanoic acid / (S)-2-Hydroxystearate
- Imidazol-5-yl-pyruvate / Imidazole lactate
- 4-Methylthio-2-oxobutanoic acid / (2R)-2-Hydroxy-4-(methylsulfanyl)butanoate
- Phenylpyruvate / Phenyllactate
- 3-Phospho-D-glycerate / 3-Phosphonooxypyruvate
- Indolepyruvate / (R)-(Indol-3-yl)lactate
- 2-Oxobutanoate / 2-Hydroxybutanoic acid

## Reactions
- 3-(3,5-Diiodo-4-hydroxyphenyl)lactate + NAD+ <=> 3,5-Diiodo-4-hydroxyphenylpyruvate + NADH + H+ (R03431)
- D-Glycerate + NADP+ <=> Hydroxypyruvate + NADPH + H+ (R01392)
- (2R)-3-Sulfolactate + NAD+ <=> 3-Sulfopyruvate + NADH + H+ (R07136)
- (S)-3-Sulfolactate + NAD+ <=> 3-Sulfopyruvate + NADH + H+ (R05693)
- (S)-2-Hydroxyglutarate + Quinone <=> 2-Oxoglutarate + Hydroquinone (R12217)
- (2R)-3-Sulfolactate + NADP+ <=> 3-Sulfopyruvate + NADPH + H+ (R07137)
- 3-Sulfopyruvate + NADH + H+ <=> 3-Sulfolactate + NAD+ (R08590)
- (S)-3-(Imidazol-5-yl)lactate + NAD+ <=> Imidazol-5-yl-pyruvate + NADH + H+ (R04185)
- (S)-3-Hydroxybutanoate + 2-Oxoglutarate <=> Acetoacetate + (R)-2-Hydroxyglutarate (R03225)
- 3-Mercaptolactate + NAD+ <=> Mercaptopyruvate + NADH + H+ (R03104)
- 2-Hydroxyglutarate + FAD <=> 2-Oxoglutarate + FADH2 (R03534)
- (S)-3-(Imidazol-5-yl)lactate + NADP+ <=> Imidazol-5-yl-pyruvate + NADPH + H+ (R04186)
- (R)-2-Hydroxystearate + NAD+ <=> 2-Oxooctadecanoic acid + NADH + H+ (R03021)
- 2-Oxoadipate + NADH + H+ <=> 2-Hydroxyadipate + NAD+ (R01932)
- (R)-3-(4-Hydroxyphenyl)lactate + NADP+ <=> 3-(4-Hydroxyphenyl)pyruvate + NADPH + H+ (R03339)
- (R)-3-(3,4-Dihydroxyphenyl)lactate + NAD+ <=> 3-(3,4-Dihydroxyphenyl)pyruvate + NADH + H+ (R03373)
- (S)-Malate + FAD <=> Oxaloacetate + FADH2 (R01257)
- 2-Hydroxyglutarate + NAD+ <=> 2-Oxoglutarate + NADH + H+ (R08198)
- 2'-Deoxymugineic acid + NADP+ <=> 3''-Deamino-3''-oxonicotianamine + NADPH + H+ (R07142)
- 2'-Deoxymugineic acid + NAD+ <=> 3''-Deamino-3''-oxonicotianamine + NADH + H+ (R07141)
- (S)-2-Hydroxystearate + NAD+ <=> 2-Oxooctadecanoic acid + NADH + H+ (R03022)
- Imidazol-5-yl-pyruvate + NADH + H+ <=> Imidazole lactate + NAD+ (R04876)
- (R)-3-(4-Hydroxyphenyl)lactate + NAD+ <=> 3-(4-Hydroxyphenyl)pyruvate + NADH + H+ (R03337)
- (2R)-2-Hydroxy-4-(methylsulfanyl)butanoate + NADP+ <=> 4-Methylthio-2-oxobutanoic acid + NADPH + H+ (R13446)
- (S)-Malate + NADP+ <=> Oxaloacetate + NADPH + H+ (R00343)
- (S)-Malate + Quinone <=> Oxaloacetate + Hydroquinone (R00361)
- Phenyllactate + NAD+ <=> Phenylpyruvate + NADH + H+ (R01370)
- 3-Phospho-D-glycerate + NAD+ <=> 3-Phosphonooxypyruvate + NADH + H+ (R01513)
- (S)-Malate + NAD+ <=> Oxaloacetate + NADH + H+ (R00342)
- (R)-2-Hydroxyglutarate <=> 2-Oxoglutarate (R13036)
- (S)-2-Hydroxyglutarate + Acceptor <=> 2-Oxoglutarate + Reduced acceptor (R00298)
- (R)-2-Hydroxyglutarate + Acceptor <=> 2-Oxoglutarate + Reduced acceptor (R10575)
- (R)-2-Hydroxyglutarate + NAD+ <=> 2-Oxoglutarate + NADH + H+ (R11337)
- (S)-3-Sulfolactate + NADP+ <=> 3-Sulfopyruvate + NADPH + H+ (R05694)
- (S)-Lactate + Oxaloacetate <=> (S)-Malate + Pyruvate (R01447)
- Phenyllactate + NADP+ <=> Phenylpyruvate + NADPH + H+ (R01371)
- (R)-(Indol-3-yl)lactate + NAD+ <=> Indolepyruvate + NADH + H+ (R12256)
- D-Glycerate + NAD+ <=> Hydroxypyruvate + NADH + H+ (R01388)
- (R)-3-(3,4-Dihydroxyphenyl)lactate + NADP+ <=> 3-(3,4-Dihydroxyphenyl)pyruvate + NADPH + H+ (R12252)
- 2-Hydroxybutanoic acid + NAD+ <=> 2-Oxobutanoate + NADH + H+ (R01000)
- (S)-Malate + Oxygen <=> Oxaloacetate + Hydrogen peroxide (R00360)

## Pathways
- Citrate cycle (TCA cycle) (rn00020)
- Ubiquinone and other terpenoid-quinone biosynthesis (rn00130)
- Glycine, serine and threonine metabolism (rn00260)
- Cysteine and methionine metabolism (rn00270)
- Lysine degradation (rn00310)
- Histidine metabolism (rn00340)
- Tyrosine metabolism (rn00350)
- Phenylalanine metabolism (rn00360)
- Tryptophan metabolism (rn00380)
- Sulfoquinovose metabolism (rn00566)
- Pyruvate metabolism (rn00620)
- Glyoxylate and dicarboxylate metabolism (rn00630)
- Propanoate metabolism (rn00640)
- Butanoate metabolism (rn00650)
- Methane metabolism (rn00680)
- Carbon fixation by Calvin cycle (rn00710)
- Other carbon fixation pathways (rn00720)
- Sulfur metabolism (rn00920)
- Tropane, piperidine and pyridine alkaloid biosynthesis (rn00960)
- Biosynthesis of various plant secondary metabolites (rn00999)
- Metabolic pathways (rn01100)
- Biosynthesis of secondary metabolites (rn01110)
- Microbial metabolism in diverse environments (rn01120)
- Carbon metabolism (rn01200)
- Biosynthesis of amino acids (rn01230)
- Biosynthesis of cofactors (rn01240)

## Orthologs
- glyoxylate reductase [EC:1.1.1.26] (K00015)
- L-lactate dehydrogenase [EC:1.1.1.27] (K00016)
- glycerate dehydrogenase [EC:1.1.1.29] (K00018)
- malate dehydrogenase [EC:1.1.1.37] (K00024)
- malate dehydrogenase [EC:1.1.1.37] (K00025)
- malate dehydrogenase [EC:1.1.1.37] (K00026)
- glyoxylate/hydroxypyruvate reductase [EC:1.1.1.79 1.1.1.81] (K00049)
- malate dehydrogenase (NADP+) [EC:1.1.1.82] (K00051)
- D-3-phosphoglycerate dehydrogenase / 2-oxoglutarate reductase [EC:1.1.1.95 1.1.1.399] (K00058)
- glyoxylate/hydroxypyruvate/2-ketogluconate reductase [EC:1.1.1.79 1.1.1.81 1.1.1.215] (K00090)
- 2-hydroxyglutarate dehydrogenase [EC:1.1.99.2] (K00109)
- malate dehydrogenase (quinone) [EC:1.1.5.4] (K00116)
- L-2-hydroxycarboxylate dehydrogenase (NAD+) [EC:1.1.1.337] (K05884)
- glyoxylate/hydroxypyruvate reductase [EC:1.1.1.79 1.1.1.81] (K12972)
- hydroxycarboxylate dehydrogenase B [EC:1.1.1.237 1.1.1.-] (K13574)
- (S)-2-hydroxyglutarate dehydrogenase [EC:1.1.5.13] (K15736)
- glycerate dehydrogenase [EC:1.1.1.29] (K15893)
- glyoxylate/hydroxypyruvate reductase [EC:1.1.1.79 1.1.1.81] (K15919)
- (S)-sulfolactate dehydrogenase [EC:1.1.1.310] (K16843)
- (2R)-3-sulfolactate dehydrogenase (NADP+) [EC:1.1.1.338] (K16844)
- glyoxylate/succinic semialdehyde reductase [EC:1.1.1.79 1.1.1.-] (K18121)
- hydroxyphenylpyruvate reductase [EC:1.1.1.237] (K18606)
- 3''-deamino-3''-oxonicotianamine reductase [EC:1.1.1.285] (K22374)
- hydroxypyruvate reductase [EC:1.1.1.81] (K22982)
- aromatic 2-oxoacid reductase [EC:1.1.1.110] (K23109)
- (R)-2-hydroxyglutarate dehydrogenase [EC:1.1.-.-] (K26063)
